Relations of Homo sapiens RPL27P8 in Comparative Toxicogenomics Database, through Pathway Commons

RPL27P8 is affected by tunicamycin [PMID 29453283].